Complex: CDH5-FLT4-KDR complex
Species: Homo sapiens
Database: CORUM
Description: VE-cadherin mediates an essential adapter function by binding directly to the transmembrane domain of VEGFR2 (KDR), as well as VEGFR3 (FLT4), to facilitate shear-mediated, but ligand-independent transactivation of VEGFR. VE-cadherin is necessary for the assembly of the endothelial mechanosensory complex.
Synonyms: VEcad-VEGFR complex; VEcadherin-VEGFR3-VEGFR2 complex
Functions: response to fluid shear stress; regulation of vascular endothelial growth factor signaling pathway; regulation of vasculature development
Cell line: HUVEC cells
Purification: coimmunoprecipitation
Reference: PMID 25800053

Subunits (3):
- CDH5 (cadherin 5): Cadherin-5
- FLT4 (fms related receptor tyrosine kinase 4): Vascular endothelial growth factor receptor 3
- KDR (kinase insert domain receptor): Vascular endothelial growth factor receptor 2
